SPAM1 (Homo sapiens): relations recorded in HumanCyc
These relations were computed from reaction records, so a cited paper may support only one of the underlying steps.

SPAM1 controls consumption of Hyaluronic acid [PMID 8282124]; hyaluronan [PMID 8282124].